PIM1 (pim-1 oncogene)
Signalling relations curated in SPIKE. Organism: Homo sapiens.

Upstream: STAT3 activates (+) PIM1 by transcription regulation [Narimatsu 2001, PMID 11533249]
Upstream: STAT regulates (effect not stated) PIM1 by transcription regulation. Extracted automatically from Kegg XML filespath:hsa04630
Downstream: PIM1 inhibits (-) BAD by phosphorylation [Macdonald 2006, PMID 16403219]
Interacts with: MDM2 [PMID 19166854]; BMX (Y2H) [PMID 16186805, 17145710]; SHMT1 (IP) [PMID 16169070]; STAT3 (Y2H) [PMID 17145710]; CBX3 (IP) [PMID 16713569]